Caption: The most important signaling pathways within the chemokine CX3CL1 (fractalkine)/CX3C motif chemokine receptor 1 (CX3CR1) axis. Diagram simplified for clarity; interactions with other receptors and signaling pathways, including mammalian target of rapamycin (mTOR), toll-like receptors (TLRs), Wnt/β-catenin, and Ras homolog gene family member A (RhoA) signaling pathways, are omitted. Both forms of the only endogenous CX3CR1 ligand, i.e., membrane bound CX3CL1 (mCX3CL1) and—resulting from membrane shedding by lysosomal protease cathepsin S (CTS) and/or metalloproteases (a disintegrin and metalloproteinase domain-containing protein 10 [ADAM10], a disintegrin and metalloprotease 17 [ADAM17], also called tumor necrosis factor alpha converting enzyme, [TACE], and matrix metalloprotease-2 [MMP-2])—soluble CX3CL1 (sCX3CL1), activate the same signaling pathways promoting adhesion or chemotaxis, respectively. Chemotaxis is a primary mechanism driving trophoblast invasion, while cell adhesion profoundly influences cell proliferation and differentiation, being also a fundamental regulator of angiogenesis. During G protein activation, resistance to inhibitors of cholinesterase 8 homolog A (RIC8) acts as a non-receptor guanine nucleotide exchange factor (GEF), catalyzing the release of guanosine diphosphate (GDP) from inactive Gα subunit and allowing guanosine triphosphate (GTP) to bind and activate the G protein. Binding of GTP to the Gα molecule of the G protein complex causes dissociation to form Gαi-GTP and a GβGγ dimers. Activated Gαi interacts with various downstream effectors causing signaling within ❶—phosphoinositide 3-kinase (PI3K)/protein pinase B (Akt) pathway; ❷—mitogen-activated protein kinase/extracellular signal-regulated kinase 1/2 (MAPK–ERK1/2) pathway; ❸—nuclear factor kappa-light-chain-enhancer of activated B cells (NF-κB) pathway; ❹—Janus kinases (JAK)/signal transducer and activator of transcription (STAT) proteins pathway; and ❺—intracellular calcium (Ca2+) release from the endoplasmic reticulum (ER). Taking place via the phospholipase C (PLC)/protein kinase C (PKC) pathway, intracellular divalent calcium cations (Ca2+) mobilization is a critical second messenger in chemotaxis. Ultimately, these signaling pathways lead to changes in gene transcription through activation of the STAT, NF-κβ and cAMP/Ca2+ response element binding protein (CREB), while inhibiting the members of the class O of forkhead box transcription factors (FOXO). By inhibiting the expression of pro-apoptotic proteins and FOXO activity, signaling pathways via PI3K/Akt/IkappaBeta (Iκβ) kinase (IKK)/Iκβ/NF-κβ pathway, Ras kinases (Ras)/Raf kinases (Raf)/mitogen-activated protein kinase kinase(MEK)/extracellular signal-regulated kinase (ERK) and MEK kinase (MEKK)/cJun NH(2)-terminal kinase (JNK)/CREB or MEKK/mitogen-activated protein kinases (P38)/CREB pathways can increase the survival of cells. Other abbreviations: Gα, Gβ, Gγ—subunits of the heterotrimeric G-proteins (G protein complex); Gαi—activated Gα subunit of the G protein complex; IP3—inositol 1,4,5-trisphosphate; PIP2—phosphatidylinositol 4,5-biphosphate; p—phosphorylation
Paper: Fractalkine (Chemokine CX3CL1) Signaling During Placentation and Placental Function. Dariusz Szukiewicz, et al. Int J Mol Sci. 2026 Feb;27(3). PMC12897213, F3
Pathway figure: Most important signaling pathways within the chemokine CX3CL1 (fractalkine)/CX3C motif chemokine receptor 1 (CX3CR1) axis
